YAK1 (SGD:S000003677)
Organism: Saccharomyces cerevisiae S288C
Type: Gene Ontology causal activity model

Annotated activities:
- YAK1 acts in cAMP/PKA signal transduction [PMID 8065298]
- YAK1 has protein kinase activity [PMID 16319894]
- YAK1 has protein serine/threonine kinase activity [PMID 21255108]
- YAK1 has protein tyrosine kinase activity [PMID 21255108]
Other statements:
- YAK1 (located in cytoplasm) [PMID 21255108]
- YAK1 (located in nucleus) [PMID 21255108]